ANKH
Organism: Homo sapiens
Identifier: Q9HCJ1
Protein name: Mineralization regulator ANKH

Regulation collected from pathway and interaction resources:
- FGF2 (Fibroblast growth factor 2) induces transcription of ANKH [SIGNOR; PMID 19049325]
- FOXP3 (Forkhead box protein P3) regulates transcription of ANKH [HTRIdb; PMID 20554955]
- hsa-miR-20;hsa-miR-20a targets the mRNA of ANKH [miRTarBase; PMID 27142968]

Intercellular roles and location: cell surface, ecm, intracellular, plasma membrane, receptor, transmembrane